Organism: Pelobacter propionicus (strain DSM 2379 / NBRC 103807 / OttBd1)

Sub-pathway: CMP-3-deoxy-D-manno-octulosonate from 3-deoxy-D-manno-octulosonate and CTP
Step 1 of 1: 3-deoxy-manno-octulosonate cytidylyltransferase, gene kdsB (Ppro_1613), UniProt A1APF8, EC 2.7.7.38
  3-deoxy-alpha-D-manno-oct-2-ulosonate + CTP = CMP-3-deoxy-beta-D-manno-octulosonate + diphosphate [RHEA:23448]
  Location: Cytoplasm
  Evidence for the pathway: by sequence model

Pathway: CMP-3-deoxy-D-manno-octulosonate biosynthesis (nucleotide-sugar biosynthesis) in Pelobacter propionicus (strain DSM 2379 / NBRC 103807 / OttBd1).
